One subsystem of iSynCJ816, a genome-scale metabolic model of Synechocystis sp. PCC 6803: 24 reactions and 32 genes.
The model file names no subsystems; reactions are grouped by the subsystem or pathway that their identifiers have in BiGG, VMH, KEGG or MetaCyc, so a group may be only a fragment of its pathway.

reaction | equation | compartment | EC | gene rule | PMID
Enolase | D-Glycerate 2-phosphate ⇌ H2O + Phosphoenolpyruvate | cytosol | 4.2.1.11 | SGL_RS17675 | -
Pyruvate kinase | ADP C10H12N5O10P2 + H+ + Phosphoenolpyruvate → ATP C10H12N5O13P3 + Pyruvate | cytosol | 2.7.1.40 | SGL_RS15640 or pyk | -
Pyruvate dehydrogenase | CoA + NAD+ + Pyruvate → Acetyl-CoA + CO2 + NADH | cytosol | 1.8.1.4, 1.2.1.51, 1.2.4.1, 2.3.1.12 | lpdA or (SGL_RS06345 and pdhA) or SGL_RS12465 | -
Phosphoenolpyruvate synthase | ATP C10H12N5O13P3 + H2O + Pyruvate → AMP C10H12N5O7P + 2 H+ + Phosphoenolpyruvate + Phosphate | cytosol | 2.7.9.2 | ppsA | -
Pyruvate-ferredoxin oxidoreductase | CoA + 2 Oxidized ferredoxin + Pyruvate → Acetyl-CoA + CO2 + 2 Reduced ferredoxin + H+ | cytosol | 1.2.7.11, 1.2.7.1 | nifJ | -
Hexokinase (D-glucose:ATP) | ATP C10H12N5O13P3 + D-Glucose → ADP C10H12N5O10P2 + D-Glucose 6-phosphate + H+ | cytosol | 2.7.1.1, 2.7.1.2 | glk or SGL_RS12595 | -
Glucose-6-phosphate isomerase | D-Glucose 6-phosphate ⇌ D-Fructose 6-phosphate | cytosol | 5.3.1.9 | SGL_RS10125 | -
Phosphofructokinase | ATP C10H12N5O13P3 + D-Fructose 6-phosphate → ADP C10H12N5O10P2 + D-Fructose 1,6-bisphosphate + H+ | cytosol | 2.7.1.11 | SGL_RS16400 or SGL_RS03255 | -
Fructose-bisphosphatase | D-Fructose 1,6-bisphosphate + H2O → D-Fructose 6-phosphate + Phosphate | cytosol | 3.1.3.11 | SGL_RS11420 or glpX | -
Glucose 6 phosphate isomerase | Beta D glucose 6 phosphate C6H11O9P ⇌ D-Fructose 6-phosphate | cytosol | 5.3.1.9 | SGL_RS10125 | -
Fructose-bisphosphate aldolase | D-Fructose 1,6-bisphosphate ⇌ Dihydroxyacetone phosphate + Glyceraldehyde 3-phosphate | cytosol | 4.1.2.13 | SGL_RS13385 or SGL_RS11345 | -
Triose-phosphate isomerase | Dihydroxyacetone phosphate ⇌ Glyceraldehyde 3-phosphate | cytosol | 5.3.1.1 | SGL_RS13180 | -
Glyceraldehyde-3-phosphate dehydrogenase | Glyceraldehyde 3-phosphate + NAD+ + Phosphate → 3-Phospho-D-glyceroyl phosphate + H+ + NADH | cytosol | 1.2.1.12, 1.2.1.59 | gap | -
Glyceraldehyde-3-phosphate dehydrogenase (NAD(P)+) (phosphorylating) | 3-Phospho-D-glyceroyl phosphate + H+ + NADPH → Glyceraldehyde 3-phosphate + NADP+ + Phosphate | cytosol | 1.2.1.13, 1.2.1.59 | SGL_RS17045 | -
Phosphoglycerate kinase | 3-Phospho-D-glycerate + ATP C10H12N5O13P3 ⇌ 3-Phospho-D-glyceroyl phosphate + ADP C10H12N5O10P2 | cytosol | 2.7.2.3 | pgk | -
Diphosphoglyceromutase | 3-Phospho-D-glyceroyl phosphate ⇌ 2 3 Disphospho D glycerate C3H3O10P2 + H+ | cytosol | 5.4.2.4 | SGL_RS12450 | -
Phosphoglycerate mutase | D-Glycerate 2-phosphate ⇌ 3-Phospho-D-glycerate | cytosol | 5.4.2.1, 5.4.2.11, 5.4.2.12 | SGL_RS06605 or SGL_RS02245 or SGL_RS12450 or SGL_RS14390 | -
Alcohol dehydrogenase (ethanol, NADP) | Acetaldehyde + H+ + NADPH → Ethanol + NADP+ | cytosol | 1.1.1.71, 1.1.1.21, 1.1.1.2, 1.1.1.1, 1.1.1.184 | SGL_RS11340 | -
Glucokinase | ATP C10H12N5O13P3 + D-Glucose → ADP C10H12N5O10P2 + Beta D glucose 6 phosphate C6H11O9P + H+ | cytosol | - | glk | -
Glucose-1-phosphate adenylyltransferase | ATP C10H12N5O13P3 + D-Glucose 1-phosphate + H+ → ADPglucose C16H23N5O15P2 + Diphosphate | cytosol | 2.7.7.27 | SGL_RS18090 | -
Glycogen synthase (ADPGlc) | ADPglucose C16H23N5O15P2 → ADP C10H12N5O10P2 + Glycogen C6H10O5 + H+ | cytosol | 2.4.1.21 | glgA or glgA | -
1,4-alpha-glucan branching enzyme (glycogen -> bglycogen) | Glycogen C6H10O5 → Branching glycogen | cytosol | 2.4.1.18 | SGL_RS12820 | -
Glycogen phosphorylase | Branching glycogen + Phosphate → D-Glucose 1-phosphate | cytosol | 2.4.1.1 | SGL_RS06895 or SGL_RS07100 | -
Glycogen phosphorylase | Glycogen C6H10O5 + Phosphate → D-Glucose 1-phosphate | cytosol | - | SGL_RS06895 or SGL_RS07100 | -

Genes: SGL_RS17675, SGL_RS10125, glk, SGL_RS12595, SGL_RS13180, SGL_RS11420, glpX, SGL_RS16400, SGL_RS03255, SGL_RS13385, SGL_RS11345, SGL_RS17045, gap, pgk, SGL_RS06605, SGL_RS02245, SGL_RS12450, SGL_RS14390, SGL_RS11340, SGL_RS15640, pyk, lpdA, SGL_RS06345, pdhA, SGL_RS12465, ppsA, nifJ, SGL_RS18090, SGL_RS12820, SGL_RS06895, SGL_RS07100, glgA

Subsystem: Glycolysis / Gluconeogenesis